Regulation of aging: does autophagy underlie longevity?
The regulation of aging: does autophagy underlie longevity?. Tibor Vellai, et al. Trends Cell Biol. ;19(10):487-494. PMC2755611, F1

The overall rate at which cellular damage accumulates is regulated by multiple pathways (yellow components) and transcription factors (red) that adjust mechanisms for maintenance and repair. These transcription factors influence autophagy through modulating the activity of autophagy-related genes in the nucleus (for simplicity, the nucleus is not shown). Autophagy (brown) is the main cellular degradation process for eliminating or recycling damaged cellular constituents (the proteasomal system also plays an important role in eliminating damage and thereby in aging, but it is not shown here). Longevity pathways, which respond to diverse environmental cues such as nutrient availability, temperature and oxygen level, converge on the autophagic pathway to control aging. The chemical substance resveratrol is indicated by blue coloring, the mitochondrion is green. This figure illustrates the mammalian counterparts of signaling and metabolic components involved in aging. Several interrelationships among these components have only been demonstrated thus far in model organisms. Arrows (activations) and bars (inhibitions) indicate direct interactions that have been experimentally confirmed. However, not all the indirect interactions have as yet necessarily been demonstrated (e.g., it is unknown whether Sirt1/2 regulate eE2F activity). RTK: receptor tyrosine kinase; AAT: amino acid transporters; IGF-1: insulin-like growth factor-1 receptor; PI(4,5)P2; phosphatidylinositol (4,5)-bisphosphate; PI(3,4,5)P3: phosphatidylinositol (3,4,5)-trisphosphate; PI3K (I): class I phosphatidylinositol 3-kinase; PI3K (III): class III phosphatidylinositol 3-kinase; TGF-β: transforming growth factor-beta receptor; ROS: reactive oxygen species; Bcl-2: B cell lymphoma-2; JNK1: c-Jun N-terminal kinase-1; HSF-1: heat shock response transcription factor-1; NFR1: isoform 1 of nuclear factor erythroid 2-related factor 2; FoxO: Forkhead-family transcription factor; FoxA: FoxA transcription factor; Sirt1/2: NAD-dependent histone deacetylase-1/2; Smad: SMAD family member; PTEN: phosphatase and tensin homolog; Akt/PKB: AKT8 virus protooncogene/protein kinase B; PDK: 3-phosphoinositide-dependent protein kinase; CaN: calcineurin; TSC1/2: tuberous sclerosis complex-1/2; Rheb: Ras homologue enriched in brain; TOR: target of rapamycin; S6K: S6 kinase; eIFE4: eukaryotic translation initiation factor; eE2F: eukaryotic transcription factor; AMPK: AMP-activated protein kinase; LKB1: serine/threonine protein kinase; PKA: protein kinase A; ERK1/2: extracellular signal-related tyrosine kinase.

Text mining of the figure suggests these Homo sapiens genes: PTEN, SIRT2, SIRT1, RAF1, TSC2, TSC1, NRF1, RHEB, EIF4E
Text mining of the figure suggests these Mus musculus genes: tp, Pten, ras, Sirt2, Sirt1, Raf1, Tsc2, Tsc1, Nrf1, Rheb, Hsf1, tor, Eif4e
